Organism: Homo sapiens

Regulation collected from pathway and interaction resources:
AR (Androgen receptor) regulates transcription of [this gene product] [HTRIdb; PMID 20610535]
FOXP3 (Forkhead box protein P3) regulates transcription of [this gene product] [HTRIdb; PMID 20554955]

Intercellular roles and location: ecm, secreted

Target: PLGLB1
Identifier: Q02325
Protein name: Plasminogen-like protein B